melatonin degradation III

Source: MetaCyc pathway diagram

Processes:
1. melatonin + 2 hydrogen peroxide => N1-acetyl-N2-formyl-5-methoxykynuramine + 2 H2O
   catalysed by: myeloperoxidase (myeloperoxidase heavy chain, myeloperoxidase light chain)
2. H2O + N1-acetyl-N2-formyl-5-methoxykynuramine => N-acetyl-5-methoxykynurenamine + formate + H+
   catalysed by: N1-acetyl-N2-formyl-5-methoxykynuramine formamidase

Identifier: PWY-6400
